Relations of Homo sapiens RBM20 in Comparative Toxicogenomics Database, through Pathway Commons
Gene-to-gene relations here were derived automatically, often by joining two papers through a shared chemical. They need not mean that one gene acts on the other.

RBM20 has its expression controlled by BMP4 [PMID 34480604]; EGF [PMID 34480604]; FGF1 [PMID 34480604]; FGF2 [PMID 34480604]; FGF9 [PMID 34480604]; HGF [PMID 34480604]; INHBA [PMID 34480604]; NOG [PMID 27188386]; WNT3A [PMID 34480604].
RBM20 is affected by 2,3,7,8-tetrachlorodibenzodioxine [PMID 29704546]; Aflatoxin B2 alpha [PMID 30157460]; CGP 52608 [PMID 28238834]; CH-223191 [PMID 29704546]; CHIR 99021 [PMID 34480604]; FR900359 [PMID 37730182]; L-ascorbic acid [PMID 34480604]; L-ascorbic acid 2-phosphate [PMID 34480604]; XAV939 [PMID 34480604]; aflatoxin B1 [PMID 30157460]; all-trans-retinoic acid [PMID 21934132, 23724009]; arotinoid acid [PMID 34480604]; benzo[a]pyrene [PMID 27901495]; benzo[e]pyrene [PMID 30157460]; bisphenol A [PMID 31601247]; butanal [PMID 26079696]; cortisol [PMID 34480604]; dorsomorphin [PMID 27188386]; doxorubicin [PMID 29803840]; entinostat [PMID 27188386]; fulvestrant [PMID 31601247]; mercury dibromide [PMID 26272509, 27188386]; methapyrilene [PMID 30157460]; methylmercury chloride [PMID 28001369]; nickel atom [PMID 24768652, 25583101].
RBM20 is affected by phenylmercury acetate [PMID 26272509, 27188386]; ribonucleotide; temozolomide [PMID 31758290]; triclosan [PMID 30510588]; valproic acid [PMID 23179753, 24383497, 24935251, 25979313, 27188386, 28001369]; vorinostat [PMID 27188386].
RBM20 is in a complex with RORA.